Organism: Pseudomonas aeruginosa PAO1
General function: Involved in L-serine ammonia-lyase activity
Specific function: Deaminates also threonine, particularly when it is present in high concentration

Pathways
Cysteine and methionine metabolism (pae00270); Glycine, serine and threonine metabolism (pae00260); Metabolic pathways (pae01100)

Metabolites
2-Aminoacrylic acid; Ammonia; Ammonium; Hydrogen ion; L-Serine; Pyruvic acid; Water

Gene Ontology
Function: 4 iron, 4 sulfur cluster binding; ammonia-lyase activity; binding; carbon-nitrogen lyase activity; catalytic activity; iron-sulfur cluster binding; L-serine ammonia-lyase activity; lyase activity; metal cluster binding
Process: alcohol metabolic process; gluconeogenesis; glucose metabolic process; hexose metabolic process; metabolic process; monosaccharide metabolic process; small molecule metabolic process

Protein: L-serine dehydratase 2 (sdaB, PA5379); also called SDH 2, L-serine deaminase 2, L-SD2